MNXR159342: Lysophosphatidylcholine hydrolase (16:0)

Reaction: hexadecanoate (MNXM108) + sn-glycerol 3-phosphocholine (MNXM1369256) = 1-16:0-2-lysophosphatidylcholine (MNXM1091649) + H2O (WATER)
Not balanced or not checked.
Compounds:
- hexadecanoate (MNXM108; chebi:7896), C16H31O2, charge -1, SMILES CCCCCCCCCCCCCCCC(=O)[O-]
- sn-glycerol 3-phosphocholine (MNXM1369256; chebi:16870), C8H20NO6P, charge 0, SMILES C[N+](C)(C)CCOP(=O)([O-])OC[C@H](O)CO
- 1-16:0-2-lysophosphatidylcholine (MNXM1091649; biggM:1agpc160)
- H2O (WATER; mnx:WATER), H2O, charge 0, SMILES [H]O[H]

The same reaction in each source database:
- BiGG LPCH160_sn1_c (Lysophosphatidylcholine hydrolase (16:0)): Sn-Glycero-3-phosphocholine + H+ + Hexadecanoate (n-C16:0) = H2O H2O + 1-16:0-2-lysophosphatidylcholine
